(R)-mevalonate biosynthesis in Saccharolobus islandicus (strain M.16.4 / Kamchatka #3) (Sulfolobus islandicus)

Class: Metabolic intermediate biosynthesis

Sub-pathway: (R)-mevalonate from acetyl-CoA
Step 2 of 3: Hydroxymethylglutaryl-CoA synthase, gene M164_1584, UniProt C4KHX1, EC 2.3.3.10
  acetoacetyl-CoA + acetyl-CoA + H2O => (3S)-3-hydroxy-3-methylglutaryl-CoA + CoA + H(+) [RHEA:10188]
  Evidence for the pathway: by sequence model
